L-valine biosynthesis in Delftia acidovorans (strain DSM 14801 / SPH-1)

Class: Amino-acid biosynthesis

Sub-pathway: L-valine from pyruvate
Step 2 of 4: Ketol-acid reductoisomerase (NADP(+)), gene ilvC (Daci_4865), UniProt A9BME9, EC 1.1.1.86
  (2R)-2,3-dihydroxy-3-methylbutanoate + NADP(+) = (2S)-2-acetolactate + NADPH + H(+) [RHEA:22068]
  (2R,3R)-2,3-dihydroxy-3-methylpentanoate + NADP(+) = (S)-2-ethyl-2-hydroxy-3-oxobutanoate + NADPH + H(+) [RHEA:13493]
  Cofactors: Mg(2+)
  Function: Involved in the biosynthesis of branched-chain amino acids (BCAA). Catalyzes an alkyl-migration followed by a ketol-acid reduction of (S)-2-acetolactate (S2AL) to yield (R)-2,3-dihydroxy-isovalerate. In the isomerase reaction, S2AL is rearranged via a Mg-dependent methyl migration to produce 3-hydroxy-3-methyl-2-ketobutyrate (HMKB). In the reductase reaction, this 2-ketoacid undergoes a metal-dependent reduction by NADPH to yield (R)-2,3-dihydroxy-isovalerate.
  Evidence for the pathway: by sequence model
